Text mining of the figure suggests these Danio rerio genes: slc2a2, slc2a5, hk1, hk2, gck, fbp2, aldob, acy1, gapdhs, gapdh, ech1, pgk1, fasn, pgam2, eno2, eno3, got1, pklr, pck1, mdh2, ldha, mpc1, tecrb, gpd1b, got2a, tpi1b, acaa2, decr2, eno1b, pfkma, acaca, aldoab, mdh1b, pdha1a, pck2, pdhb, pdhx, hkdc1, got2b
Text mining of the figure suggests these Homo sapiens genes: SLC2A1, SLC2A2, SLC2A3, SLC2A4, SLC2A5, HK1, HK2, GCK, GPI, FBP1, FBP2, ALDOA, ALDOB, ALDOC, ACY1, GAPDHS, GAPDH, TECR, TPI1, ECH1, PGK1, PGK2, FASN, PGAM1, PGAM2, ENO1, ENO2, ENO3, GOT1, PCK1, MDH1, PC, MDH2, LDHA, LDHB, LDHC, MPC1, MPC2, ACAA2, DECR2, ACACA, MDH1B, PCK2, PDHB, PDHX, HKDC1, GPD1

Caption: Schematic of the glycolysis, gluconeogenesis and glyceroneogenesis pathway (A, adapted from WikiPathways) and heatmap of associated genes (B). Upregulated genes are colored in shades of orange, downregulated genes are colored in shades of green, genes that are unchanged are white and those genes that did not appear in mRNA-Seq analyses are colored gray. Log values and median fold changes from mRNA-Seq analysis and qPCR, respectively, are noted.
Paper: Activating Transcription Factor 6 Is Necessary and Sufficient for Alcoholic Fatty Liver Disease in Zebrafish. Deanna L. Howarth, et al. PLoS Genet. 2014 May;10(5):e1004335. PMC4038464, F3
Pathway figure: Activating Transcription Factor 6 Is Necessary and Sufficient for Alcoholic Fatty Liver Disease
